BIOT (cpd00104) in ModelSEED biochemistry

formula C10H15N2O3S, charge -1, mass 243.0; SMILES O=C([O-])CCCC[C@@H]1SC[C@@H]2NC(=O)N[C@@H]21; InChIKey YBJHBAHKTGYVGT-ZKWXMUAHSA-M

Synonyms: 5-[(3aS,4S,6aR)-2-oxohexahydro-1H-thieno[3,4-d]imidazol-4-yl]pentanoate; Biotin; Coenzyme R; D-Biotin; D-biotin; Vitamin H; biotin; biotin anion

KEGG C00120; MetaCyc BIOTIN; ChEBI 57586; BiGG btn

Formed in:
- PPi + Biotinyl-5-AMP => ATP + H+ + BIOT (rxn00792, EC 6.2.1.11, 6.3.4.10)
- H2O + Biotin amide => NH3 + BIOT (rxn00794, EC 3.5.1.12)
- H2O + Biocytin <=> L-Lysine + BIOT (rxn00795, EC 3.5.1.12)
- 2 S + Dethiobiotin => H+ + BIOT + H2S (rxn00796)
- H2O [inside] + ATP [inside] + BIOT [outside] => ADP [inside] + Phosphate [inside] + H+ [inside] + BIOT [inside] (rxn05223)
- Acetyl-CoA + carboxybiotin <=> Malonyl-CoA + BIOT (rxn05321)
- 2 S-Adenosyl-L-methionine + S + Dethiobiotin <=> 2 L-Methionine + BIOT + 2 5'-Deoxyadenosine (rxn05927, EC 2.8.1.6, 2.8.1.6-)
- NADH + H+ + d-biotin d-sulfoxide => H2O + NAD + BIOT (rxn08178)
- NADPH + H+ + d-biotin d-sulfoxide => H2O + NADP + BIOT (rxn08179)
- S-Adenosyl-L-methionine + S + Dethiobiotin => L-Methionine + H+ + BIOT + 5'-Deoxyadenosine (rxn08180, EC 2.8.1.6)
- S + Dethiobiotin => 2 H+ + BIOT (rxn09531)
- H+ [outside] + BIOT [outside] <=> H+ [inside] + BIOT [inside] (rxn09693)
- L-Cysteine + Dethiobiotin => L-Alanine + 2 H+ + BIOT (rxn10089)
- H2O + ATP + 2 NAD + H2S + Dethiobiotin => 2 NADH + PPi + AMP + 2 H+ + BIOT (rxn12868)
- 2 S-Adenosyl-L-methionine + L-Cysteine + Dethiobiotin <=> L-Alanine + 2 L-Methionine + BIOT + 2 Deoxyadenosine (rxn13428)
- 2 S-Adenosyl-L-methionine + S + Dethiobiotin + 2 e- <=> 2 L-Methionine + BIOT + 2 5'-Deoxyadenosine (rxn14045, EC 2.8.1.6)
- 2 S-Adenosyl-L-methionine + L-Cysteine + Dethiobiotin => L-Alanine + 2 L-Methionine + BIOT + 2 5'-Deoxyadenosine (rxn17731, EC 2.8.1.6)
- 2 S-Adenosyl-L-methionine [inside] + L-Cysteine [outside] + Dethiobiotin [inside] + Sulfurated-Sulfur-Acceptors [inside] <=> L-Alanine [outside] + 2 L-Methionine [inside] + BIOT [inside] + 2 5'-Deoxyadenosine [inside] + Unsulfurated-Sulfur-Acceptors [inside] (rxn17732, EC 2.8.1.6)
- d-biotin d-sulfoxide + Red-Thioredoxin <=> H2O + BIOT + Ox-Thioredoxin (rxn26376, EC 1.-.-.-)
- 9-mercaptodesthiobiotin => 2 H+ + BIOT (rxn28316, EC 2.8.1.6)
- BIOT [outside] <=> BIOT [inside] (rxn29122)
- 2 S-Adenosyl-L-methionine + Dethiobiotin + S-donor <=> 2 L-Methionine + 2 H+ + BIOT + 2 5'-Deoxyadenosine (rxn32031, EC 2.8.1.6)
- 2 S-Adenosyl-L-methionine + 2 H+ + Dethiobiotin + 2 e- + S-donor <=> 2 L-Methionine + BIOT + 2 5'-Deoxyadenosine (rxn39281)
- S-Adenosyl-L-methionine + 9-mercaptodesthiobiotin => L-Methionine + H+ + BIOT + 5'-Deoxyadenosine (rxn44707)
- 2 S-Adenosyl-L-methionine + Dethiobiotin + 2 Reduced-2Fe-2S-Ferredoxins + Sulfurated-Sulfur-Acceptors <=> 2 L-Methionine + H+ + BIOT + 2 5'-Deoxyadenosine + 2 Oxidized-2Fe-2S-Ferredoxins + Unsulfurated-Sulfur-Acceptors (rxn46205, EC 2.8.1.6)
- H2O + biocytin <=> L-Lysine + BIOT (rxn48436)
- 2 S-Adenosyl-L-methionine + Dethiobiotin + 2 reduced [2Fe-2S]-[ferredoxin] + [sulfur carrier]-SH <=> 2 L-Methionine + BIOT + 2 5'-Deoxyadenosine + 2 oxidized [2Fe-2S]-[ferredoxin] + [sulfur carrier]-H (rxn49451)
- H2O [inside] + ATP [inside] + BIOT [inside] => ADP [inside] + Phosphate [inside] + H+ [inside] + BIOT [outside] (rxn55043)
Consumed in:
- ATP + CoA + BIOT <=> PPi + AMP + Biotinyl-CoA (rxn00793, EC 6.2.1.11)
- ATP + BIOT + H2CO3 <=> H2O + ADP + Phosphate + carboxybiotin (rxn05320)
- ATP + BIOT + Apo-[acetyl-CoA carboxylase] <=> PPi + AMP + H+ + Holo-[acetyl-CoA carboxylase] (rxn06726, EC 6.3.4.15)
- ATP + BIOT + Apo-[methylmalonyl-CoA-carboxyltransferase] <=> PPi + AMP + H+ + Holo-[methylmalonyl-CoA-carboxyltransferase] (rxn06727, EC 6.3.4.9)
- ATP + BIOT + Apo-[propionyl-CoA-carboxylase (ATP-hydrolysing)] <=> PPi + AMP + H+ + Holo-[propionyl-CoA-carboxylase (ATP-hydrolysing)] (rxn06734, EC 6.3.4.10)
- ATP + BIOT + Apo-[methylcrotonoyl-CoA-carboxylase] <=> PPi + AMP + H+ + Holo-[methylcrotonoyl-CoA-carboxylase] (rxn06742, EC 6.3.4.11)
- ATP + BIOT + Apo-Propionyl-CoA-CO2-ligases <=> PPi + AMP + H+ + Propionyl-CoA-CO2-ligases (rxn19008, EC 6.3.4.10)
- ATP + BIOT + apo-Transcarboxylases <=> PPi + AMP + holo-Transcarboxylases (rxn19012, EC 6.3.4.9)
- ATP + BIOT + BCCP-monomers <=> PPi + AMP + BCCP-biotin-monomers (rxn19236, EC 6.3.4.15)
- BIOT <=> Biotin_biomass (rxn31148)
- BIOT <=> C00120_biomass (rxn31739)
- ATP + BIOT + BCCP-monomers <=> PPi + AMP + H+ + Biotinylated-MadF-Proteins (rxn42138, EC 6.3.4.11)
- ATP + H+ + BIOT <=> PPi + bio-5'-AMP (rxn47090, EC 6.3.4.15)
- ATP + BIOT + L-lysyl-[protein] <=> PPi + AMP + H+ + N(6)-biotinyl-L-lysyl-[protein] (rxn48708)
- ATP + CoA + BIOT <=> PPi + AMP + biotinyl-CoA (rxn49293)